Candidate Homo sapiens genes, from OCR of the figure and alias matching: NDRG1, MDM2, PML, EGR1, CTNNB1, PSCA, PIWIL1, TBX2, TBX3, PTEN, AKT3, CDH1, CDH2
Candidate Mus musculus genes, from OCR of the figure and alias matching: Ndrg1, Mdm2, Pml, Egr1, Ctnnb1, Psca, Piwil1, Tbx2, Tbx3, Pten, Akt3, Cdh1, Cdh2, pma

Caption: Roles of TBX2 and TBX3 in tumorigenesis and tumor progression. Pointed arrowheads indicate activation; flat arrowheads indicate inhibition. Invasion and migration: B-RAF induces the expression of TBX3, which represses E-cadherin expression; AKT3 promotes the expression of TBX3 and enhances the ability of TBX3 to repress expression of E-cadherin; PMA increases TBX3 mRNA and protein levels in a protein kinase C-dependent manner via AP-1. Anti-senescence and proliferation: Elevated TBX2 levels antagonize PML pro-senescence functions through direct protein-protein interactions; TBX2 co-represses NDRG1 through recruitment of EGR1; TBX2 knockdown causes a reduction in phosphorylated Chk2, p53 and p21CIP1 proteins levels; TBX2 and TBX3 inhibit p14ARF expression, which inhibits downstrean MDM2, p53 and p21CIP1 expression; TBX3 is a downstream target gene of the Wnt/β-catenin signaling pathway. Tumorigenesis: TBX2 may upregulate the expression of PSCA and PIWIL1; TBX3 interacts with HDAC1, 2, 3 and 5, and represses p14ARF expression; overexpression of TBX3 causes a reduction in PTEN mRNA and protein levels. EMT: Ectopic expression of TBX2 induces loss of epithelial adhesion, decreased expression of proteins involved in epithelial cell adhesion (E-cadherin, β-catenin, ZO1) and an abnormal gain of mesenchymal markers (N-cadherin, Vimentin). TBX, T-box; B-RAF, B-Raf proto-oncogene; AKT3, Akt serine/threonine kinase 3; PMA, phorbol-12-myristate-13-acetate; AP-1, activator protein 1; NDRG1, N-myc downregulated gene 1; EGR1, early growth response protein 1; CHK2, checkpoint kinase 2; PSCA, prostate stem cell antigen; PIWIL, piwi-like RNA-mediated gene silencing 1; HDAC, histone deacetylase; PTEN, phosphatase and tensin homolog; ZO1, zonula occludens-1; siRNA, small interfering RNA.
Paper: The role of T-box genes in the tumorigenesis and progression of cancer. Fangyuan Chang, et al. Oncol Lett. 2016 Dec;12(6):4305-4311. PMC5228544, F1
Pathway figure: Roles of TBX2 and TBX3 in tumorigenesis and tumor progression
